schisanhenol
Homo sapiens, Comparative Toxicogenomics Database, MeSH C045309

Interactions in context:
- 1-methylpropyl-2-imidazolyl disulfide inhibits the reaction [schisanhenol inhibits the reaction [1-Methyl-4-phenylpyridinium results in increased activity of CASP3 protein]] (PMID 34732784)
- schisanhenol inhibits the reaction [1-Methyl-4-phenylpyridinium results in increased activity of and results in increased cleavage of CASP3 protein] (PMID 34732784)
- 1-methylpropyl-2-imidazolyl disulfide inhibits the reaction [schisanhenol inhibits the reaction [1-Methyl-4-phenylpyridinium results in increased expression of MAP3K5 protein]] (PMID 34732784)
- schisanhenol inhibits the reaction [1-Methyl-4-phenylpyridinium results in increased expression of MAP3K5 protein] (PMID 34732784)
- schisanhenol inhibits the reaction [1-Methyl-4-phenylpyridinium results in increased cleavage of PARP1 protein] (PMID 34732784)
- 1-methylpropyl-2-imidazolyl disulfide inhibits the reaction [schisanhenol inhibits the reaction [1-Methyl-4-phenylpyridinium results in increased expression of RELA protein]] (PMID 34732784)
- schisanhenol inhibits the reaction [1-Methyl-4-phenylpyridinium results in increased expression of RELA protein] (PMID 34732784)
- 1-methylpropyl-2-imidazolyl disulfide inhibits the reaction [schisanhenol inhibits the reaction [1-Methyl-4-phenylpyridinium results in decreased expression of TXN protein]] (PMID 34732784)
- schisanhenol inhibits the reaction [1-Methyl-4-phenylpyridinium results in decreased expression of TXN mRNA] (PMID 34732784)
- schisanhenol inhibits the reaction [1-Methyl-4-phenylpyridinium results in decreased expression of TXN protein] (PMID 34732784)

Effects on cell and tissue processes:
- 1-methylpropyl-2-imidazolyl disulfide inhibits the reaction [schisanhenol inhibits the reaction [1-Methyl-4-phenylpyridinium results in increased apoptotic process]], in Neurons, Cell Line, Tumor (PMID 34732784)
- schisanhenol inhibits the reaction [1-Methyl-4-phenylpyridinium results in increased apoptotic process], in Neurons, Cell Line, Tumor (PMID 34732784)
- 1-methylpropyl-2-imidazolyl disulfide inhibits the reaction [schisanhenol inhibits the reaction [1-Methyl-4-phenylpyridinium results in decreased cellular metabolic process]], in Neurons, Cell Line, Tumor (PMID 34732784)
- schisanhenol inhibits the reaction [1-Methyl-4-phenylpyridinium results in decreased cellular metabolic process], in Neurons, Cell Line, Tumor (PMID 34732784)
- 1-methylpropyl-2-imidazolyl disulfide inhibits the reaction [schisanhenol inhibits the reaction [1-Methyl-4-phenylpyridinium results in increased DNA catabolic process, endonucleolytic]], in Neurons, Cell Line, Tumor (PMID 34732784)
- schisanhenol inhibits the reaction [1-Methyl-4-phenylpyridinium results in increased DNA catabolic process, endonucleolytic], in Neurons, Cell Line, Tumor (PMID 34732784)
- 1-methylpropyl-2-imidazolyl disulfide inhibits the reaction [schisanhenol inhibits the reaction [1-Methyl-4-phenylpyridinium results in increased release of cytochrome c from mitochondria]], in Neurons, Cell Line, Tumor (PMID 34732784)
- schisanhenol inhibits the reaction [1-Methyl-4-phenylpyridinium results in increased release of cytochrome c from mitochondria], in Neurons, Cell Line, Tumor (PMID 34732784)
